SRSF6 (serine/arginine-rich splicing factor 6)
Signalling relations curated in SPIKE. Organism: Homo sapiens.

Member of: Spliceosomal E Complex (complex); Ligated exon containing complex (complex); 3' end cleaved, ligated exon containing complex (complex); ATAC A Complex (complex); Spliceosomal active C complex with lariat containi (complex)
Interacts with: YWHAQ (Y2H) [PMID 17145710, 17353931]; YWHAG (Y2H) [PMID 17145710]; CLK1 (IP) [PMID 16189514]; SRSF4 (IP) [PMID 16189514]; RNPS1 (IP) [PMID 16189514, 16713569]; SF3A2 [PMID 17332742]; CNBP (Y2H) [PMID 17145710, 17353931]